MNXR169796: reaction in the MetaNetX namespace

Reaction: 13-hydroxy-octadecanoate + (9Z)-hexadecenoate + H(+) = 13-(9Z-hexadecenoyloxy)-octadecanoate + H2O
Mass and charge balanced.
Compounds:
- 13-hydroxy-octadecanoate (MNXM104652; chebi:136304), C18H35O3, charge -1, SMILES CCCCCC(O)CCCCCCCCCCCC(=O)[O-]
- (9Z)-hexadecenoate (MNXM1107900; chebi:32372), C16H29O2, charge -1, SMILES CCCCCC/C=C\CCCCCCCC(=O)[O-]
- H(+) (MNXM1; mnx:PROTON), H, charge 1, SMILES [H+]
- 13-(9Z-hexadecenoyloxy)-octadecanoate (MNXM163116; chebi:136315), C34H63O4, charge -1, SMILES CCCCCC/C=C\CCCCCCCC(=O)OC(CCCCC)CCCCCCCCCCCC(=O)[O-]
- H2O (WATER; mnx:WATER), H2O, charge 0, SMILES [H]O[H]

The same reaction in each source database:
- Rhea 52076: 13-(9Z-hexadecenoyloxy)-octadecanoate + H2O = 13-hydroxy-octadecanoate + (9Z)-hexadecenoate + H(+)
